Methoxychlor
Chrysemys picta, Comparative Toxicogenomics Database, MeSH D008731

Interactions in context:
- Methoxychlor inhibits the reaction [[6-fluorotestosterone co-treated with Norgestrel] binds to and results in increased activity of AR protein] (PMID 33049310)
- Methoxychlor binds to and results in increased activity of ESR1 protein (PMID 33049310)
